Organism: Campylobacter curvus (strain 525.92)

Sub-pathway: (S)-dihydroorotate from bicarbonate
Step 2 of 3: Aspartate carbamoyltransferase catalytic subunit, gene pyrB (Ccur92_07260), UniProt A7GXT8, EC 2.1.3.2
  carbamoyl phosphate + L-aspartate = N-carbamoyl-L-aspartate + phosphate + H(+) [RHEA:20013]
  Function: Catalyzes the condensation of carbamoyl phosphate and aspartate to form carbamoyl aspartate and inorganic phosphate, the committed step in the de novo pyrimidine nucleotide biosynthesis pathway.
  Evidence for the pathway: by sequence model

Sub-pathway: UMP from orotate
Step 1 of 2: Orotate phosphoribosyltransferase, gene pyrE (Ccur92_18870), UniProt A7H149, EC 2.4.2.10
  orotidine 5'-phosphate + diphosphate = orotate + 5-phospho-alpha-D-ribose 1-diphosphate [RHEA:10380]
  Cofactors: Mg(2+)
  Evidence for the pathway: by sequence model
Step 2 of 2: Orotidine 5'-phosphate decarboxylase, gene pyrF (Ccur92_04360), UniProt A7GWZ8, EC 4.1.1.23
  orotidine 5'-phosphate + H(+) = UMP + CO2 [RHEA:11596]
  Function: Catalyzes the decarboxylation of orotidine 5'-monophosphate (OMP) to uridine 5'-monophosphate (UMP).
  Evidence for the pathway: by sequence model

Pathway: UMP biosynthesis via de novo pathway (pyrimidine metabolism) in Campylobacter curvus (strain 525.92).
